Regulator: ITGB5
Type: protein
Organism: Homo sapiens
Identifier: P18084
Protein name: Integrin beta-5

Targets:
ITGB5 up-regulates the activity of PTK2 (indirect). PMID 15688067
ITGB5 is a component of Av/b5 integrin (complex). PMID 16988024